Schematic representation of temporal expression pattern of carbon metabolic hub involving Calvin-Benson cycle, pentose phosphate pathway, glycolysis, sucrose metabolism and starch biosynthesis
Molecular insights into photosynthesis and carbohydrate metabolism in Jatropha curcas grown under elevated CO2 using transcriptome sequencing and assembly. Sumit Kumar, et al. Sci Rep. 2017;7:11066. PMC5593950, F4

Schematic representation of temporal expression pattern of carbon metabolic hub involving Calvin-Benson cycle, pentose phosphate pathway, glycolysis, sucrose metabolism and starch biosynthesis. The expression levels of crucial regulatory genes (identified from transcriptome analysis) that may play critical roles in driving carbon conversion and exchange of intermediates between chloroplast and cytosol involving Calvin-Benson cycle, pentose phosphate pathway, glycolysis, sucrose metabolism and starch biosynthesis in elevated CO2 grown plants at different time points (90, 180, 270 and 360 DAT) with respect to ambient CO2 grown plants were represented as colored boxes. Different colour shades represent level of expression with red representing up-regulation while green as down-regulation. The level of regulation was determined based on log2fold change. The four different boxes beneath each differentially regulated gene represents the four time points starting from 90 DAT to 360 DAT (direction: left to right). [Abbreviations for metabolites and enzymes: RuBP - ribulose biphosphate; RuBisCO - ribulose-1,5-bisphosphate carboxylase/oxygenase; RS – Rubisco small subunit; RL – Rubisco large subunit; 3-PG – 3-phosphoglycerate; 1,3-BPG – 1,3-bisphosphoglycerate; GAPDH - glyceraldehyde 3-phosphate dehydrogenase; G-3-P - glyceraldehyde 3-phosphate; DHAP - dihydroxyacetone phosphate; TPI – triose phosphate isomerase; ALD – aldolase; F-1,6-P2 – fructose 1,6-bisphosphate; SDP – sedoheptulose 1,7-bisphosphate; SBPase – sedoheptulose 1,7-bisphosphatase; S-7-P - sedoheptulose 7-phosphate; TKL – transketolase; FBPase – fructose 1,6-bisphosphatase; F-6-P – fructose 6-phosphate; X-5-P – xylulose 5-phosphate; R-5-P – ribose 5-phosphate; RPI - ribose-5-phosphate isomerase; Ru-5-P – ribulose 5-phosphate; PRK – phosphoribulokinase; 6-PGlu – 6-phosphogluconolactone; G6PD – glucose-6-phosphate dehydrogenase; Triose PO4 – triose phosphates; G-6-P – glucose 6-phosphate; PGM – phosphoglucomutase; G-1-P – glucose 1-phosphate; SS – starch synthase; GBSS – granule bound starch synthase; G-6-P/Pi translocator – glucose 6-phosphate/phosphate translocator; F-6-P – fructose 6-phosphate; SPS1/SPS3 – sucrose phosphate synthase 1/sucrose phosphate synthase 3; HXK1/HXK3 – hexokinase 1/hexokinase 3; PFK – phosphofructokinase; OAA - oxaloacetic acid; α-KG – alpha-ketoglutarate].
